Organism: Salmonella newport (strain SL254)

Sub-pathway: glycine from L-threonine
Step 1 of 2: L-threonine 3-dehydrogenase, gene tdh (SNSL254_A3988), UniProt B4SXB9, EC 1.1.1.103
  L-threonine + NAD(+) = (2S)-2-amino-3-oxobutanoate + NADH + H(+) [RHEA:13161]
  Cofactors: Zn(2+)
  Location: Cytoplasm
  Evidence for the pathway: by sequence model

Pathway: L-threonine degradation via oxydo-reductase pathway (amino-acid degradation) in Salmonella newport (strain SL254).
